Transferred to 1.1.5.3
EC 1.1.99.5
Class: Oxidoreductases > Acting on the CH-OH group of donors > With unknown physiological acceptors

## Comment
* Transferred entry: glycerol-3-phosphate dehydrogenase. As the acceptor is now known, the enzyme has been transferred to EC 1.1.5.3, glycerol-3-phosphate dehydrogenase.

## History
* EC 1.1.99.5 created 1961 as EC 1.1.2.1, transferred 1965 to EC 1.1.99.5, deleted 2009
